Involvement of Cl−/HCO3− exchanger SLC26A3 and SLC26A6 in preimplantation embryo cleavage
Involvement of Cl−/HCO3− exchanger SLC26A3 and SLC26A6 in preimplantation embryo cleavage. Yong Chao Lu, et al. Sci Rep. 2016;6:28402. PMC4921817, F6

Working model for the regulation of early embryo cleavage by SLC26A3 and SLC26A6 in CFTR/HCO3−-dependent activation of miR-125b. The HCO3− influx is mediated by SLC26A3 and SLC26A6 with an exchange of 2Cl−/ HCO3−. Apart from its reported role in conducting HCO3− directly, CFTR act as a Cl− channel to provide a recycling pathway for Cl− that is required for SLC26A3 and SLC26A6 function. The sites of action for inhibitors CFTRinh172, niflumate, and DIDS, as well as the intracellular HCO3−-dependent events, are also shown. HCO3− influx mediated by the cooperative action of SLC26A3, SLC26A6 and CFTR activates soluble adenylyl cyclase (sAC) which increase the level of cAMP. This in turn activates PKA/NFkB signaling cascade which increases the expression of miR125b. Expression of miR125b is required for embryo cleavage through suppressing the expression of p53 and p21. Vm, membrane potential; [pH]i, intracellular pH.
